Organism: Homo sapiens
Source: DisGeNet, disease

Members (27):
ALDH1A1, ALDH1A2, ATP13A2, ATP1A3, DCTN1, DDC, DRD2, GBA1, GDNF, GSR, HTRA2, LRRK2, MAPT, NGF, PARK7, PARP1, PDYN, PINK1, POLG, PRKCD, PRKN, PRKRA, PRL, SLC18A2, SLC30A10, SNCA, TH

Category: Autosomal Dominant Juvenile Parkinson Disease